Curated chemical-gene interactions, Comparative Toxicogenomics Database
Organism: Rattus norvegicus

Effects on cell and tissue processes:
- the compound affects L-glutamate import, in Astrocytes, Cells, Cultured (PMID 21748807)
- [the compound affects L-glutamate import] which results in decreased import of Glutamic Acid, in Astrocytes, Cells, Cultured (PMID 21748807)

Compound: 3-hydroxyaspartic acid (MeSH C011274)
